butane degradation (MetaCyc pathway; reactions matched in BKMS-react)

1. butane + NADH + H+ + O2 = butan-1-ol + NAD+ + H2O
   enzyme: butane monooxygenase (soluble) (EC 1.14.13.230)
   note: natural substrates
   ids: MetaCyc RXN-17638; BRENDA BR51806
2. butan-1-ol + electron-transfer quinone = 1-butanal + electron-transfer quinol
   enzyme: 1-butanol dehydrogenase (quinone) (EC 1.1.5.11)
   note: natural substrates
   ids: MetaCyc RXN-17641
3. butan-1-ol + oxidized c-type cytochrome = 1-butanal + reduced c-type cytochrome + H+
   enzyme: 1-butanol dehydrogenase (cytochrome c) (EC 1.1.2.9)
   note: natural substrates, generic, protein
   ids: MetaCyc RXN-17642
4. 1-butanal + NADH + dioxygen = butanoate + NAD+ + H2O
   enzyme:  (EC 1.14.13)
   note: natural substrates
   ids: MetaCyc RXN-17643
Gene names in square brackets are Swiss-Prot proteins with that EC number.